Possible Homo sapiens genes, matched automatically to the figure's text: ACACB, ACACA, PCK2, FBP1, ID1, PCK1, PRKAG2, PRKAG1, PRKAB1, SOCS3, PPARGC1A, SREBF1, PIK3CD, PYGB, EIF4EBP1, CALM3, PRKAA1, FOXO1, PPP1CC, RHEB, AKT1, SOCS2, PRKAR2A, PRKAR1A, PHKA2, PIK3R1, PPP1CA, FL1, MAPK3, HRAS, RPS6, CALM1, PPP1CB, PIK3R2, MAPK9, PRKCZ, CRKL, CALM2, MAP2K1, SORBS1, PRKCI
Possible Mus musculus genes, matched automatically to the figure's text: Acacb, Acaca, Pck2, Fbp1, Id1, Pck1, Prkag2, Prkag1, Prkab1, Socs3, Ppargc1a, Srebf1, Pik3cd, Pygb, Eif4ebp1, Calm3, Prkaa1, Foxo1, Ppp1cc, Rheb, Akt1, Socs2, Prkar2a, Prkar1a, Phka2, Pik3r1, Ppp1ca, Flot1, Mapk3, Hras, Rps6, Calm1, Ppp1cb, Pik3r2, Mapk9, Prkcz, Crkl, Calm2, Map2k1, Sorbs1, Prkci

Caption: Protein interaction analysis of PYGB-related genes in the insulin signaling pathway from String database. The dataset used to select insulin related genes was retrieved from GEO (dataset GSE84598). Red marked genes are directly related to PYGB. PYGB, brain isoform of glycogen phosphorylase.
Paper: Analysis of the expression, function and signaling of glycogen phosphorylase isoforms in hepatocellular carcinoma. Lingyu Jiang, et al. Oncol Lett. 2022 Aug;24(2):244. PMC9214699, F5
Pathway figure: Analysis of the expression, function and signaling of glycogen phosphorylase isoforms in hepatocellular carcinoma
